One subsystem of Ankrah2021 - Genome scale metabolic model of Drosophila gut microbe Lactobacillus brevis (BioModels MODEL2002040005), a genome-scale metabolic model of Levilactobacillus brevis: 2 reactions and 2 genes.

1. L-asparaginase, EC 3.5.1.1
   L-Asparagine + H2O => L-Aspartate + Ammonium  (cytoplasm)
   Genes: LbDm2_1392

2. ASPTA1, EC 2.6.1.1
   2-Oxoglutarate + L-Aspartate <=> L-Glutamate + Oxaloacetate  (cytoplasm)
   Genes: LbDm2_0218

Subsystem: Aspartate biosynthesis